Schematic depiction the RNAi pathway, highlighting the involvement of C
Manipulating and enhancing the RNAi response. Peter I Joyce, et al. J RNAi Gene Silencing. 2006 Feb;2(1):118-125. PMC2737212, F1

Schematic depiction the RNAi pathway, highlighting the involvement of C. elegans proteins that participate in the RNAi response to exogenously introduced dsRNA. Exogenous dsRNA initiates RNAi by being processed into siRNA by the Dicer complex, which includes the RNaseIII nuclease DCR-1, the dsRNA binding protein RDE-4, the PAZ-PIWI protein RDE-1 and the Dicer related helicase DRH-1. RDE-1 binds siRNAs and is proposed to bring them to the next step of the RNAi pathway. At this point, siRNA is either degraded by the negative regulator ERI-1 or incorporated into RISC (RNAi induced silencing complex). Other components of RISC include the Tudor-SN related protein TSN-1, VIG-1 and possibly an unidentified PAZPIWI/Argonaute related protein (please see text for details). RISC then targets and cleaves the mature mRNA. Another complex containing either the RRF-1 (somatic) or EGO-1 (germ line) RdRP (RNA-dependent RNA polymerase) and RDE-3 uses siRNAs to amplify the target mRNA to produce additional dsRNA, which in turn is processed by the Dicer complex to form secondary siRNAs. The secondary siRNAs associate with RISC to perform transitive RNAi. Amplification could also be facilitated by a complex containing MUT-7 and RDE-2. The RRF-3 RdRP, which is not essential for RNAi, is postulated to inhibit RNAi by competing for components with RRF-1 or EGO-1.

Text mining of the figure suggests these Caenorhabditis elegans genes: dcr-1, rde-4, drh-1, rde-1, mut-7, tsn-1, vig-1, rrf-3, rrf-1, ego-1
